Organism: Homo sapiens

Steps in order:

Step 1. Binding
PntP2_p {phosphorylated} [nucleus] + Kek [chromatin] -> PntP2_p:Kek [nucleus]
Where:
  Kek = complex of responsive element (IGS_0000028) (DNA), coding region (IMR_0003029) (DNA)
  PntP2_p:Kek = complex of Kek, PntP2_p {phosphorylated}
Evidence (PubMed): 16771628
Follows, from another pathway: ERK cascade ( EGF signaling pathway Diagram )
Leads to: step 2

Step 2. Transcription
Template: coding region (IMR_0003029) (DNA) [chromatin]
Product: mRNA(Kek) (IGS_0000040) [nucleus]
Regulated by: PntP2_p {phosphorylated} [nucleus]
Evidence (PubMed): 16771628
Leads to: step 3

Step 3. Translocation
mRNA(Kek) (IGS_0000040) [nucleus] -> mRNA(Kek) (IGS_0000040) [cytosol]
Evidence (PubMed): 16771628
Leads to: step 4

Step 4. Translation
Template: mRNA(Kek) (IGS_0000040)
Product: Kek (kek1)
Takes place in: cytosol
Evidence (PubMed): 16771628

Genes (3): IGS_0000028, IGS_0000040, IMR_0003029
Drosophila melanogaster genes: kek1, pnt

These steps make up the pathway: Gene expression of Kek by PntP2 ( EGF signaling pathway Diagram )
INOH (Pathway Commons 12) IEV_0003725

Evidence (PubMed): 16123311, 16771628, 10728983